6-anilino-5,8-quinolinedione
Homo sapiens, Comparative Toxicogenomics Database, MeSH C041715

6-anilino-5,8-quinolinedione results in decreased expression of protein:
- BCL2 (PMID 18544562)

Interactions in context:
- 6-anilino-5,8-quinolinedione inhibits the reaction [sodium bichromate results in increased ubiquitination of BCL2 protein] (PMID 18544562)
- BDNF protein results in decreased susceptibility to 6-anilino-5,8-quinolinedione (PMID 22261313)
- 6-anilino-5,8-quinolinedione inhibits the reaction [Cadmium Chloride results in increased expression of and results in increased secretion of IL6 protein] (PMID 35122928)
- 6-anilino-5,8-quinolinedione inhibits the reaction [heat stable toxin (E coli) results in decreased expression of VEGFA protein] (PMID 17828804)

Effects on cell and tissue processes:
- 6-anilino-5,8-quinolinedione analog results in increased apoptotic process, in K562 Cells (PMID 34146539)
- 6-anilino-5,8-quinolinedione results in increased apoptotic process, in Human Umbilical Vein Endothelial Cells (PMID 9738946)
- 8-bromocyclic GMP inhibits the reaction [6-anilino-5,8-quinolinedione results in increased apoptotic process], in Human Umbilical Vein Endothelial Cells (PMID 9738946)
- S-Nitroso-N-Acetylpenicillamine inhibits the reaction [6-anilino-5,8-quinolinedione results in increased apoptotic process], in Human Umbilical Vein Endothelial Cells (PMID 9738946)
- 6-anilino-5,8-quinolinedione inhibits the reaction [heat stable toxin (E coli) results in decreased cell population proliferation], in Colon, Cell Line, Tumor (PMID 17828804)
- 6-anilino-5,8-quinolinedione analog results in decreased cellular metabolic process, in K562 Cells (PMID 34146539)
- 6-anilino-5,8-quinolinedione analog results in decreased cellular metabolic process, in T-Lymphocytes, Cell Line, Tumor (PMID 34146539)
- 6-anilino-5,8-quinolinedione analog results in decreased cellular metabolic process, in Jurkat Cells (PMID 34146539)
- 6-anilino-5,8-quinolinedione analog results in decreased cellular metabolic process, in HeLa Cells (PMID 34146539)
- 6-anilino-5,8-quinolinedione analog results in increased necrotic cell death, in K562 Cells (PMID 34146539)
- 6-anilino-5,8-quinolinedione results in increased superoxide anion generation, in Bronchi, Epithelial Cells, Cell Line (PMID 27323401)
